aspartate degradation I

Organism: Mus musculus
Source: MouseCyc (gene list; steps from MetaCyc)

Reaction steps:
1. L-aspartate + 2-oxoglutarate <=> oxaloacetate + L-glutamate (EC 2.6.1.1; ASPAMINOTRANS-RXN)

Genes (1): Got2

Identifier: ASPARTATE-DEG1-PWY
Pathway class: L-aspartate Degradation
Part of: L-asparagine degradation III (mammalian)
Expected taxonomic range: Eukaryota; Archaea; Bacteria

Summary (from the reference record of this pathway):
In prokaryotes and eukaryotes the four-carbon amino acid aspartate is converted to the corresponding keto acid oxaloacetate by transamination using α-ketoglutarate as acceptor of the amino group. This reversible reaction also biosynthesizes aspartate (see pathway L-aspartate biosynthesis). Oxaloacetate is a tricarboxylic acid (TCA) cycle intermediate, as shown in the pathway link. Oxaloacetate can also be converted by phosphoenolpyruvate carboxykinase to phosphoenolpyruvate for use in gluconeogenesis (see pathway gluconeogenesis I). Aspartate is therefore a link between amino acid and carbohydrate metabolism. In addition, aspartate is a precursor for the biosynthesis of many other compounds including lysine, threonine, methionine and NAD+ (see aspartate superpathway and L-aspartate biosynthesis).

There are also several other routes for aspartate degradation. In mammals and most land vertebrates, aspartate can be degraded by entering the urea cycle at the point of citrulline, and is ultimately converted to fumarate (see pathway urea cycle). In another eukaryotic route, aspartate is degraded to malate as part of the reversible malate-aspartate shuttle found in liver, heart and kidney. This is one of several shuttle mechanisms used to transfer electrons from cytosolic NADH produced by glycolysis into the mitochondrion, because NADH itself cannot cross the inner mitochondrial membrane (see pathway L-aspartate degradation II). In prokaryotes, aspartate can be degraded to fumarate by aspartate ammonia-lyase (see pathway L-glutamate degradation II). [Voet04] [Gottschalk86] [Salway04a]
